Technetium Tc 99m Sestamibi
Canis lupus familiaris, Comparative Toxicogenomics Database, MeSH D017256

Interactions in context:
- ABCB1 gene mutant form results in decreased transport of Technetium Tc 99m Sestamibi (PMID 19754906)
- [Ketoconazole results in decreased activity of ABCB1 protein] which results in decreased transport of Technetium Tc 99m Sestamibi (PMID 19754906)
